Relations of Homo sapiens OR1L8 in Comparative Toxicogenomics Database, through Pathway Commons

OR1L8 is affected by aflatoxin B1 [PMID 27153756]; atrazine [PMID 22378314]; cadmium atom [PMID 24376830]; dioxygen [PMID 26516004]; paracetamol [PMID 26690555]; permethrin [PMID 37047231].